SDHD: pathway-derived functional interactions
Reactome functional interaction network. Organism: Homo sapiens.

SDHD is functionally linked, without direction, to [same complex, shared input] SDHA, SDHB.
SDHD is functionally linked, without direction, to [same complex] SDHC.
SDHD is functionally linked, without direction, to [shared input] SDHAF1, SDHAF3.
SDHD is inhibited by (-) [inhibition] TRAP1.